MNXR130175: unspecific monooxygenase

Reaction: (9Z)-hexadecenoate + O2 + NADPH = Hydroxylated palmitoleic acid + NADP(+) + H2O
Not balanced or not checked.
EC numbers: 1.14.14.1 (unspecific monooxygenase)

The same reaction in each source database:
- SABIO-RK 10947: H+ + NADPH + O2 + Palmitoleic acid = H2O + NADP+ + Hydroxylated palmitoleic acid
